N-acetyl-S-(2-carbamoylethyl)cysteine
Homo sapiens, Comparative Toxicogenomics Database, MeSH C569465

Interactions in context:
- [[Volatile Organic Compounds results in increased abundance of Acrylamide] which results in increased abundance of N-acetyl-S-(2-carbamoylethyl)cysteine] which results in increased expression of ALPL protein (PMID 34668566)
- [GSTM1 gene polymorphism affects the metabolism of Acrylamide] which affects the chemical synthesis of N-acetyl-S-(2-carbamoylethyl)cysteine (PMID 21402133)
